Pathway: ADP-L-glycero-beta-D-manno-heptose biosynthesis
Organism: Rhodopseudomonas palustris (strain BisB18)

Class: Nucleotide-sugar biosynthesis

Sub-pathway: ADP-L-glycero-beta-D-manno-heptose from D-glycero-beta-D-manno-heptose 7-phosphate
Step 1 of 4: Bifunctional protein HldE, gene hldE (RPC_1432), UniProt Q219E2, EC 2.7.1.167, 2.7.7.70
  D-glycero-beta-D-manno-heptose 7-phosphate + ATP = D-glycero-beta-D-manno-heptose 1,7-bisphosphate + ADP + H(+) [RHEA:27473]
  D-glycero-beta-D-manno-heptose 1-phosphate + ATP + H(+) = ADP-D-glycero-beta-D-manno-heptose + diphosphate [RHEA:27465]
  Evidence for the pathway: by sequence model
Step 3 of 4: Bifunctional protein HldE, gene hldE (RPC_1432), UniProt Q219E2, EC 2.7.1.167, 2.7.7.70
  D-glycero-beta-D-manno-heptose 7-phosphate + ATP = D-glycero-beta-D-manno-heptose 1,7-bisphosphate + ADP + H(+) [RHEA:27473]
  D-glycero-beta-D-manno-heptose 1-phosphate + ATP + H(+) = ADP-D-glycero-beta-D-manno-heptose + diphosphate [RHEA:27465]
  Function: Catalyzes the phosphorylation of D-glycero-D-manno-heptose 7-phosphate at the C-1 position to selectively form D-glycero-beta-D-manno-heptose-1,7-bisphosphate.
  Function: Catalyzes the ADP transfer from ATP to D-glycero-beta-D-manno-heptose 1-phosphate, yielding ADP-D-glycero-beta-D-manno-heptose.
  Evidence for the pathway: by sequence model
